Text mining of the figure suggests these Homo sapiens genes: IL6, IL6R, SOCS1, SOCS3

Caption: Various IL6 pathway inhibitions. IL6 inhibition at different parts of IL6 signaling pathways is effectively achieved by suppressing receptor activation, cellular signaling, and gene expression. Soluble IL6 receptor (sIL6R), membrane-bound IL6 receptor (mbIL6R), soluble Glycoprotein-130 (sGp130), membrane-bound Glycoprotein-130 (mbGp130), Mitogen-Activated Protein Kinase (MAPK), Signal Transducer and Activator of Transcription (STAT), Phosphatidylinositol-3 kinase (PI3K), Suppressor of Cytokine Signaling (SOCS)
Paper: Interleukin-6 Modulation in Ovarian Cancer Necessitates a Targeted Strategy: From the Approved to Emerging Therapies. Hina Amer, et al. Cancers (Basel). 2024 Dec;16(24). PMC11674514, F3
Pathway figure: Various IL6 pathway inhibitions
